One subsystem of Moore2023 - Gloeocapsopsis dulcis model  (BioModels MODEL2303050001), a genome-scale metabolic model of Gloeocapsopsis dulcis: 15 reactions.
The model assigns no subsystems; reactions are grouped by the KEGG pathway of their KEGG reaction, so a group may be only a fragment of its pathway.

1. (S)-malate:NAD+ oxidoreductase, EC 1.1.1.299, 1.1.1.37
   NAD + L-Malate <-> NADH + Oxaloacetate + H+  (cytosol)

2. acetyl-CoA:oxaloacetate C-acetyltransferase (thioester-hydrolysing), EC 2.3.3.1, 4.1.3.7, 2.3.3.16, 2.3.3.3
   H2O + Acetyl-CoA + Oxaloacetate -> CoA + H+ + Citrate  (cytosol)

3. citrate hydro-lyase (cis-aconitate-forming), EC 4.2.1.4, 4.2.1.3
   Citrate <-> H2O + cis-Aconitate  (cytosol)

4. isocitrate hydro-lyase (cis-aconitate-forming), EC 4.2.1.3
   Isocitrate <-> H2O + cis-Aconitate  (cytosol)

5. 4-hydroxy-2-oxoglutarate glyoxylate-lyase (pyruvate-forming), EC 4.1.3.42, 4.1.3.16
   4-Hydroxy-2-oxoglutarate <-> Pyruvate + Glyoxalate  (cytosol)

6. (R)-Glycerate:NAD+ oxidoreductase, EC 1.1.1.60
   NAD + Glycerate <-> NADH + H+ + Tartronate semialdehyde  (cytosol)

7. (R)-Glycerate:NADP+ oxidoreductase, EC 1.1.1.60
   NADP + Glycerate <-> NADPH + H+ + Tartronate semialdehyde  (cytosol)

8. 5,10-Methylenetetrahydrofolate:glycine hydroxymethyltransferase, EC 2.1.2.1
   H2O + Glycine + 5-10-Methylenetetrahydrofolate <-> L-Serine + Tetrahydrofolate  (cytosol)

9. hydrogen-peroxide:hydrogen-peroxide oxidoreductase, EC 1.11.1.6, 1.11.1.21
   2 H2O + O2 -> 2 H2O2  (cytosol)

10. 2-Phosphoglycolate phosphohydrolase, EC 3.1.3.18
   H2O + 2-Phosphoglycolate -> Phosphate + Glycolate  (cytosol)

11. Glycolate:oxygen 2-oxidoreductase, EC 1.1.3.15
   O2 + Glycolate -> H2O2 + Glyoxalate  (cytosol)

12. L-Glutamate:ammonia ligase (ADP-forming), EC 6.3.1.2
   ATP + NH3 + L-Glutamate -> ADP + Phosphate + L-Glutamine + H+  (cytosol)

13. L-Glutamate:ferredoxin oxidoreductase (transaminating), EC 1.4.7.1
   2 L-Glutamate + 2 Oxidizedferredoxin <-> 2-Oxoglutarate + L-Glutamine + 2 H+ + 2 Reducedferredoxin  (cytosol)

14. glycolaldehyde:NAD+ oxidoreductase, EC 1.2.1.21
   H2O + Glycolaldehyde + NAD -> Glycolate + NADH + 2 H+  (cytosol)

15. 10-Formyltetrahydrofolate amidohydrolase, EC 3.5.1.10
   H2O + 10-Formyltetrahydrofolate -> Formate + H+ + Tetrahydrofolate  (cytosol)

Subsystem: Glyoxylate and dicarboxylate metabolism